Candidate Homo sapiens genes, from OCR of the figure and alias matching: STX6, YKT6, EREG, ANK3, NSF, MLLT3, MCFD2, ACTC1, MED29, SMC1A, SRSF1, FKBP4, FMN1, SEC22C, VPS35, KMT2A, RFC1, VCL, CKS2, POLI, FER, MTA2, CASP3, TP63, NMNAT2, PARN, MSL2, CXCL12, APH1B, LDHA, SEC22A, SSH2, PLAG1

Caption: Protein-protein interaction network. a: Protein-protein interaction network of hube genes of hsa-miR-30a-5p-related DEGs. b: A significant module selected from protein-protein interaction network of hsa-miR-30a-5p-related DEGs. Red and yellow represent the key Hub genes of Tp10. The darker the color, the stronger the association with other genes in the PPI network. The lines represent interaction relationship between nodes. DEGs,differentially expressed genes
Paper: Bioinformatics analysis of prognostic value and prospective pathway signal of miR-30a in ovarian cancer. Weijia Lu, et al. J Ovarian Res. 2020;13:120. PMC7532093, F9
Pathway figure: Protein-protein interaction network
